Pathway figure: Guanine nucleotide directed co-assembly with Pt-complexes for tailoring chiroptical properties and multimodal molecular recognition
Paper: PMC12648406
